Organism: Homo sapiens
Source: DisGeNet, disease

Members (8):
CBLB, EPO, FOXO3, MBP, MOG, NFE2L2, PPARA, SIRT1

Category: Experimental Autoimmune Encephalomyelitis